1-deoxy-D-xylulose 5-phosphate biosynthesis in Burkholderia pseudomallei (strain K96243)

Class: Metabolic intermediate biosynthesis

Sub-pathway: 1-deoxy-D-xylulose 5-phosphate from D-glyceraldehyde 3-phosphate and pyruvate
Step 1 of 1: 1-deoxy-D-xylulose-5-phosphate synthase, gene dxs (BPSS1762), UniProt Q63JF4, EC 2.2.1.7
  D-glyceraldehyde 3-phosphate + pyruvate + H(+) = 1-deoxy-D-xylulose 5-phosphate + CO2 [RHEA:12605]
  Cofactors: Mg(2+), thiamine diphosphate
  Function: Catalyzes the acyloin condensation reaction between C atoms 2 and 3 of pyruvate and glyceraldehyde 3-phosphate to yield 1-deoxy-D-xylulose-5-phosphate (DXP).
  Evidence for the pathway: by sequence model
